Olfr149 (MGI:MGI:2660716)
GO-CAM causal activity model. Organism: Mus musculus.

Annotated activities:
- Or10d1b acts causally upstream of or within sensory perception of smell [PMID 14611657]
- Or10d1b acts causally upstream of or within G protein-coupled receptor signaling pathway [PMID 14611657]
- Or10d1b has olfactory receptor activity [PMID 14611657]
Other statements:
- Or10d1b (located in membrane) [PMID 14611657]